(Gal)2 (GlcNAc)4 (Man)3 (Neu5Ac)1
KEGG glycan G04314

## Properties
  Mass: 1932.8
  Composition: (Gal)2 (GlcNAc)4 (Man)3 (Neu5Ac)1

## Cross-references
  CCSD
  GlyTouCan: G58370UT
  JCGGDB: JCGG-STR010861
